ELF4 (E74 like ETS transcription factor 4)
Homo sapiens, CollecTRI

Content: signed transcription factor to target gene interactions collected from curated and text-mined resources

Activated targets (8):
- CSF2 (colony stimulating factor 2): GEREDB; PMID 17213815
- HBD (hemoglobin subunit delta): TRRUST; PMID 15286431
- IFNA2 (interferon alpha 2): CytReg; PMID 24185615
- IFNA8 (interferon alpha 8): CytReg; PMID 24185615
- IFNL3 (interferon lambda 3): CytReg; PMID 24185615
- LYZ (lysozyme): ExTRI, GEREDB, SIGNOR; PMID 10400620, 10629860, 12151102, 14976184, 15013761, 15504356, 16904644
- MDM2 (MDM2 proto-oncogene): ExTRI, GEREDB, SIGNOR; PMID 19380490, 23393136
- PRF1 (perforin 1): ExTRI, GEREDB; PMID 12387738, 15013761, 16904644, 17213815

Repressed targets (4):
- MMP9 (matrix metallopeptidase 9): TRRUST; PMID 12438253
- DLX5 (distal-less homeobox 5): GEREDB; PMID 17167770
- IFNB1 (interferon beta 1): CytReg; PMID 24185615
- TP53 (tumor protein p53): TRRUST; PMID 20805247

Targets with no sign in the literature, counted as activated by default (39):
- ABCB1 (ATP binding cassette subfamily B member 1): ExTRI; PMID 10625494, 14769796
- AGTR2 (angiotensin II receptor type 2): ExTRI; PMID 20693103
- ALDOA (aldolase, fructose-bisphosphate A): ExTRI; PMID 10801845, 15226428
- AQP2 (aquaporin 2): ExTRI; PMID 19138132
- CARM1 (coactivator associated arginine methyltransferase 1): ExTRI; PMID 22723830
- CCNG1 (cyclin G1): ExTRI; PMID 7957050
- CD79A (CD79a molecule): ExTRI; PMID 9282330
- CD99 (CD99 molecule (Xg blood group)): ExTRI; PMID 22083306
- CDKN2A (cyclin dependent kinase inhibitor 2A): ExTRI; PMID 18596985, 19233846, 20814243, 21447739
- CDKN2B (cyclin dependent kinase inhibitor 2B): ExTRI; PMID 17316622, 19233846, 21038417
- CHD7 (chromodomain helicase DNA binding protein 7): ExTRI; PMID 23393136
- CXCL8 (C-X-C motif chemokine ligand 8): CytReg, ExTRI, GOA, SIGNOR, TRRUST; PMID 12438253, 14625302
- DEFB4B (defensin beta 4B): ExTRI; PMID 15013761, 15286431
- ELF4 (E74 like ETS transcription factor 4): ExTRI; PMID 22158964, 24259505
- FASLG (Fas ligand): ExTRI; PMID 15051477
- GZMB (granzyme B): ExTRI; PMID 21118521
- IL17A (interleukin 17A): ExTRI; PMID 24259505
- LGALS3 (galectin 3): ExTRI; PMID 17592963
- LTBP1 (latent transforming growth factor beta binding protein 1): ExTRI; PMID 14762110, 18508077
- LUM (lumican): ExTRI; PMID 15051477
- MAB21L1 (mab-21 like 1): ExTRI; PMID 21465527
- MAP2K2 (mitogen-activated protein kinase kinase 2): ExTRI; PMID 17163490
- MAPK1 (mitogen-activated protein kinase 1): ExTRI; PMID 19454702, 20802152
- MAPK8 (mitogen-activated protein kinase 8): ExTRI; PMID 17875713, 21465527
- MBP (myelin basic protein): ExTRI; PMID 9282330
- MEFV (MEFV innate immunity regulator, pyrin): ExTRI; PMID 20805247
- MGAT5 (alpha-1,6-mannosylglycoprotein 6-beta-N-acetylglucosaminyltransferase): ExTRI; PMID 15615721
- MORF4L1 (mortality factor 4 like 1): ExTRI; PMID 15923606
- MYOG (myogenin): ExTRI; PMID 12058061, 23079703
- NFKB1 (nuclear factor kappa B subunit 1): ExTRI; PMID 24068327
- NOS2 (nitric oxide synthase 2): ExTRI; PMID 18751382
- NPM1 (nucleophosmin 1): ExTRI; PMID 23393136
- PDLIM3 (PDZ and LIM domain 3): ExTRI; PMID 20498758
- POLK (DNA polymerase kappa): ExTRI; PMID 15202001
- PPARG (peroxisome proliferator activated receptor gamma): ExTRI; PMID 22307523
- PRB1 (proline rich protein BstNI subfamily 1): ExTRI; PMID 15226428
- SOD2 (superoxide dismutase 2): ExTRI; PMID 24068327
- SPP1 (secreted phosphoprotein 1): ExTRI; PMID 20498758
- TCIRG1 (T cell immune regulator 1, ATPase H+ transporting V0 subunit a3): ExTRI; PMID 20498758
